4-hydroxyacetophenone monooxygenase
Rhea reaction RHEA:22916

Enzyme classification: EC 1.14.13.84, 4-hydroxyacetophenone monooxygenase
Equation: 4'-hydroxyacetophenone + NADPH + O2 + H(+) = 4-acetoxyphenol + NADP(+) + H2O
Left side:
- 4'-hydroxyacetophenone: CHEBI:28032; formula C8H8O2, charge 0; SMILES CC(=O)c1ccc(O)cc1
- NADPH [NADPH(4−)]: CHEBI:57783; formula C21H26N7O17P3, charge -4; SMILES NC(=O)C1=CN([C@@H]2O[C@H](COP(=O)([O-])OP(=O)([O-])OC[C@H]3O[C@@H](n4cnc5c(N)ncnc54)[C@H](OP(=O)([O-])[O-])[C@@H]3O)[C@@H](O)[C@H]2O)C=CC1
- O2 [dioxygen]: CHEBI:15379; formula O2, charge 0; SMILES O=O
- H(+) [hydron]: CHEBI:15378; formula H, charge 1; SMILES [H+]
Right side:
- 4-acetoxyphenol [4-hydroxyphenyl acetate]: CHEBI:31128; formula C8H8O3, charge 0; SMILES CC(=O)Oc1ccc(O)cc1
- NADP(+) [NADP(3−)]: CHEBI:58349; formula C21H25N7O17P3, charge -3; SMILES NC(=O)c1ccc[n+]([C@@H]2O[C@H](COP(=O)([O-])OP(=O)([O-])OC[C@H]3O[C@@H](n4cnc5c(N)ncnc54)[C@H](OP(=O)([O-])[O-])[C@@H]3O)[C@@H](O)[C@H]2O)c1
- H2O [water]: CHEBI:15377; formula H2O, charge 0; SMILES O
Reaction SMILES (left to right): CC(=O)C1=CC=C(O)C=C1.NC(=O)C1=CN([C@@H]2O[C@H](COP(=O)([O-])OP(=O)([O-])OC[C@H]3O[C@@H](N4C=NC5=C4N=CN=C5N)[C@H](OP(=O)([O-])[O-])[C@@H]3O)[C@@H](O)[C@H]2O)C=CC1.O=O.[H+]>>CC(=O)OC1=CC=C(O)C=C1.NC(=O)C1=CC=C[N+]([C@@H]2O[C@H](COP(=O)([O-])OP(=O)([O-])OC[C@H]3O[C@@H](N4C=NC5=C4N=CN=C5N)[C@H](OP(=O)([O-])[O-])[C@@H]3O)[C@@H](O)[C@H]2O)=C1.[H]O[H]
Status: approved, chemically balanced.
Gene Ontology function: GO:0033767 4-hydroxyacetophenone monooxygenase activity
Cross-references: MetaCyc 1.14.13.84-RXN; KEGG R06892

Enzymes curated in Swiss-Prot (1 proteins, 1 organisms):
- Pseudomonas fluorescens: hapE, 4-hydroxyacetophenone monooxygenase (Q93TJ5)

Literature: PMID:12514023, PMID:11322873
